One subsystem of iEcE24377_1341, a genome-scale metabolic model of Escherichia coli O139:H28 str. E24377A: 27 reactions and 34 genes.

- Trans-Aconitate ⇌ Cis-Aconitate in the cytosol. Aconitate isomerase (spontaneous) (EC 5.3.3.7), spontaneous (no gene).
- Trans-Aconitate + S-Adenosyl-L-methionine → E-3-carboxy-2-pentenedioate 6-methyl ester + S-Adenosyl-L-homocysteine in the cytosol. Trans-aconitate methyltransferase (EC 2.1.1.144), encoded by tam [EcE24377A_1719].
- 2 Hydrogen peroxide → 2 H2O + O2 in the cytosol. Catalase (EC 1.11.1.21, 1.11.1.6), encoded by katE [EcE24377A_1953] or katG [EcE24377A_4482]. Closed in the default model.
- ATP + CO2 + Ammonium ⇌ ADP + Carbamoyl phosphate + 2 H+ in the cytosol. Carbamate kinase (EC 2.7.2.2), encoded by arcC [EcE24377A_0559] or EcE24377A_0341 or EcE24377A_3199.
- Choline + NAD+ → Betaine aldehyde + H+ + NADH in the cytosol. Choline dehydrogenase (EC 1.1.1.1), encoded by betA [EcE24377A_0326].
- Betaine aldehyde + H2O + NAD+ → Glycine betaine + 2 H+ + NADH in the cytosol. Betaine-aldehyde dehydrogenase (EC 1.2.1.8), encoded by betB [EcE24377A_0327].
- Betaine aldehyde + H2O + NADP+ → Glycine betaine + 2 H+ + NADPH in the cytosol. Betaine-aldehyde dehydrogenase (EC 1.2.1.8), encoded by betB [EcE24377A_0327].
- Applipoprotein + Phosphatidylethanolamine (dihexadecanoyl, n-C16:0) → 2-Acyl-sn-glycero-3-phosphoethanolamine (n-C16:0) + Lipoprotein in the periplasm. Apolipoprotein N-acyltransferase (phosphatidylethanolamine, periplasm), encoded by lnt [EcE24377A_0686] and lpp [EcE24377A_1893].
- Applipoprotein + Phosphatidylglycerol (dihexadecanoyl, n-C16:0) → 2-Acyl-sn-glycero-3-phosphoglycerol (n-C16:0) + Lipoprotein in the periplasm. Apolipoprotein N-acyltransferase (phosphatidylglycerol, periplasm), encoded by lnt [EcE24377A_0686] and lpp [EcE24377A_1893].
- Hydrogen cyanide + Thiosulfate → H+ + Sulfite + Thiocyanate in the cytosol. Cyanide sulfurtransferase (EC 2.8.1.1), encoded by glpE [EcE24377A_3901].
- Periplasmic protein disulfide isomerase I (reduced) [periplasm] + Ubiquinone-8 [cytosol] → Periplasmic protein disulfide isomerase I (oxidized) [periplasm] + Ubiquinol-8 [cytosol]. DsbA protein reoxidation reaction (aerobic), encoded by dsbA [EcE24377A_4378] and dsbB [EcE24377A_1330].
- Periplasmic protein disulfide isomerase I (reduced) [periplasm] + Menaquinone 8 [cytosol] → Periplasmic protein disulfide isomerase I (oxidized) [periplasm] + Menaquinol 8 [cytosol]. DsbA protein reoxidation reaction (anaerobic), encoded by dsbA [EcE24377A_4378] and dsbB [EcE24377A_1330].
- Protein disulfide isomerase II (oxidized) + 2 Reduced glutathione → Protein disulfide isomerase II (reduced) + Oxidized glutathione in the periplasm. DsbC:glutathione thiotransferase, encoded by dsbC [EcE24377A_3219].
- Fused thiol:disulfide interchange protein (oxidized) + Reduced thioredoxin → Fused thiol:disulfide interchange protein (reduced) + Oxidized thioredoxin in the cytosol. DsbD reductase, encoded by (dsbD [EcE24377A_4691] and EcE24377A_2869) or (dsbD [EcE24377A_4691] and trx [EcE24377A_4292]).
- Periplasmic disulfide isomerase/thiol-disulphide oxidase (oxidized) + 2 Reduced glutathione → Periplasmic disulfide isomerase/thiol-disulphide oxidase (reduced) + Oxidized glutathione in the periplasm. DsbG:glutathione thiotransferase, encoded by dsbG [EcE24377A_0625].
- 2 Flavodoxin semi oxidized + NADPH → 2 Flavodoxin reduced + H+ + NADP+ in the cytosol. Flavodoxin reductase (NADPH), encoded by (fldA [EcE24377A_0712] and fpr [EcE24377A_4458]) or (fldB [EcE24377A_3221] and fpr [EcE24377A_4458]).
- CO2 + H2O ⇌ H+ + Bicarbonate in the cytosol. HCO3 equilibration reaction (EC 4.2.1.1), encoded by can [EcE24377A_0128] or cynT [EcE24377A_0364].
- Glutaredoxin (oxidized) + 2 Reduced glutathione → Glutaredoxin (reduced) + Oxidized glutathione in the cytosol. Glutaredoxin reductase (EC 1.8.4.2), encoded by grxB [EcE24377A_1187] or grxC [EcE24377A_4114] or EcE24377A_1866 or grxA [EcE24377A_0921].
- 2 Reduced glutathione + Hydrogen peroxide → Oxidized glutathione + 2 H2O in the cytosol. Glutathione peridoxase (EC 1.11.1.9), encoded by btuE [EcE24377A_1929].
- H2O + Phosphonate → Hydrogen + Phosphate in the periplasm. Phosphonate hydrogenase (periplasm), encoded by phoA [EcE24377A_0410].
- Oxalureate + Phosphate → Carbamoyl phosphate + Oxamate in the cytosol. Oxamate transcarbamoylase (EC 2.1.3.5), no gene assigned.
- 2 H+ + 2 Superoxide anion → Hydrogen peroxide + O2 in the cytosol. Superoxide dismutase (EC 1.15.1.1), encoded by sodA [EcE24377A_4440] or sodB [EcE24377A_1869]. Closed in the default model.
- ATP + H2O + Selenide → AMP + Phosphate + Selenophosphate in the cytosol. Selenophosphate synthase (EC 2.7.9.3), encoded by selD [EcE24377A_1987].
- 2 H+ + 2 Superoxide anion → Hydrogen peroxide + O2 in the periplasm. Superoxide dismutase (EC 1.15.1.1), encoded by sodC [EcE24377A_1857]. Closed in the default model.
- Hydrogen peroxide + Reduced thioredoxin → 2 H2O + Oxidized thioredoxin in the cytosol. Hydrogen peroxide reductase (thioredoxin) (EC 1.11.1.15, 1.11.1.16), encoded by (bcp [EcE24377A_2762] and trx [EcE24377A_4292]) or (bcp [EcE24377A_2762] and EcE24377A_2869) or btuE [EcE24377A_1929].
- Flavodoxin (oxidized) - obsolete + H+ + NADPH → Flavodoxin (reduced) - obsolete + NADP+ in the cytosol. Flavodoxin reductase (NADPH) (EC 1.19.1.1), encoded by (fldA [EcE24377A_0712] and fpr [EcE24377A_4458]) or (fldB [EcE24377A_3221] and fpr [EcE24377A_4458]).
- 2 H2O + O2 + Urate → Allantoin + CO2 + Hydrogen peroxide in the cytosol. Uricase (EC 1.7.3.3), no gene assigned.

Genes: tam, betB, katE, katG, arcC, EcE24377A_0341, EcE24377A_3199, betA, lnt, lpp, glpE, dsbA, dsbB, dsbC, dsbD, EcE24377A_2869, trx, dsbG, fldA, fpr, fldB, can, cynT, grxB, grxC, EcE24377A_1866, grxA, btuE, phoA, sodA, sodB, selD, sodC, bcp

Subsystem: Unassigned